Reaction: Stearoyl-CoA + Palmitoyllysophosphatidylcholine <-> Coenzyme A + 1-Palmitoyl-2-stearoyl-sn-glycero-3-phosphocholine (SABIO-RK)
MetaNetX Reaction: MNXR131120

Homo sapiens: 1-acylglycerophosphocholine O-acyltransferase (EC 2.3.1.23), LPCAT3 (Q6P1A2). Source: Identification and characterization of a major liver lysophosphatidylcholine acyltransferase (PMID 18195019).
  Stearoyl-CoA + Palmitoyllysophosphatidylcholine => Coenzyme A + 1-Palmitoyl-2-stearoyl-sn-glycero-3-phosphocholine; tissue liver; recombinant; pH 7.5, 23 °C; concentration(Stearoyl-CoA) 0 to 0.0002 M, Vmax/Km(Stearoyl-CoA) 0.45 l g^-1 s^-1, Vmax 1.66e-05 mol s^-1 g^-1, concentration(Palmitoyllysophosphatidylcholine) 2e-05 M, concentration(unknown compound) 0.05 mg/ml, Km(Stearoyl-CoA) 3.565e-05 M
Homo sapiens: 1-acylglycerophosphocholine O-acyltransferase (EC 2.3.1.23), LPCAT3 (Q6P1A2). Source: Characterization of human lysophospholipid acyltransferase 3 (PMID 19351971).
  Stearoyl-CoA + Palmitoyllysophosphatidylcholine => Coenzyme A + 1-Palmitoyl-2-stearoyl-sn-glycero-3-phosphocholine; rate law Hill Cooperativity; recombinant; pH 7.4, 28 °C; concentration(Palmitoyllysophosphatidylcholine) 5e-05 M, concentration(unknown compound) 0.01 mg/ml, Vmax/S_half(Stearoyl-CoA) 163.3 s^-1 g^-1, concentration(Stearoyl-CoA) 2e-06 to 2e-05 M, Vmax 8.333e-07 mol s^-1 g^-1, S_half(Stearoyl-CoA) 5.1e-06 M, Hill coefficient(Stearoyl-CoA) 2.7
  Stearoyl-CoA + Palmitoyllysophosphatidylcholine => 1-Palmitoyl-2-stearoyl-sn-glycero-3-phosphocholine + Coenzyme A; rate law Hill Cooperativity; recombinant; pH 7.4, 37 °C; Vmax 1e-07 mol s^-1 g^-1, S_half(Stearoyl-CoA) 2.1e-06 M, concentration(Palmitoyllysophosphatidylcholine) 5e-05 M, Vmax/S_half(Stearoyl-CoA) 43.33 s^-1 g^-1, concentration(unknown compound) 0.01 mg/ml, Hill coefficient(Stearoyl-CoA) 3.7, concentration(Stearoyl-CoA) 2e-06 to 2e-05 M
Saccharomyces cerevisiae: 1-acylglycerophosphocholine O-acyltransferase (EC 2.3.1.23), ALE1 (Q08548). Source: Identification of a novel lysophospholipid acyltransferase in Saccharomyces cerevisiae (PMID 17726007).
  Palmitoyllysophosphatidylcholine + Stearoyl-CoA => Coenzyme A + 1-Palmitoyl-2-stearoyl-sn-glycero-3-phosphocholine; rate law Michaelis-Menten; recombinant; pH 7.4, 28 °C; concentration(unknown compound) 0.03 mg/ml, Vmax 2e-07 mol s^-1 g^-1, concentration(Palmitoyllysophosphatidylcholine) 5e-05 M, Vmax/Km(Stearoyl-CoA) 333.3 s^-1 g^-1, Km(Stearoyl-CoA) 5.9e-06 M, concentration(Stearoyl-CoA) 1e-06 to 0.00011 M